esmolol
Canis lupus familiaris, Comparative Toxicogenomics Database, MeSH C036604

Effects on cell and tissue processes:
- esmolol affects regulation of blood pressure, in Cardiovascular System (PMID 18766112)
- esmolol affects regulation of heart contraction, in Heart Ventricles (PMID 12088936)
- esmolol inhibits the reaction [Isoproterenol results in increased regulation of heart rate], in Heart (PMID 2893394)
